Gstt1 (MGI:MGI:107379)
Organism: Mus musculus
Type: Gene Ontology causal activity model

Annotated activities:
- Gstt1 has glutathione transferase activity [direct assay: PMID 12038961]
- Gstt1 acts causally upstream of or within glutathione metabolic process [mutant phenotype: PMID 17827337]